Putrescine biosynthesis via agmatine pathway in Salmonella agona (strain SL483)

Class: Amine and polyamine biosynthesis

Sub-pathway: putrescine from agmatine
Step 1 of 1: Agmatinase, gene speB (SeAg_B3240), UniProt B5F5K3, EC 3.5.3.11
  agmatine + H2O = urea + putrescine [RHEA:13929]
  Cofactors: Mn(2+)
  Function: Catalyzes the formation of putrescine from agmatine.
  Evidence for the pathway: by sequence model
